a trans-delta20-39-hydroxy-40-methyl-C60:1-[acp] (cpd28634) in ModelSEED biochemistry

formula C74H142N3O10PR2S, charge 0; SMILES *[NH2+][C@@H](COP(=O)([O-])OCC(C)(C)[C@@H](O)C(=O)NCCC(=O)NCCSC(=O)CCCCCCCCCCCCCCCCCC/C=C/C(C)CCCCCCCCCCCCCCCCC(O)C(C)CCCCCCCCCCCCCCCCCC)C(*)=O

Synonyms: trans-D20-39-OH-40-Me-C60-1-ACPs

MetaCyc trans-D20-39-OH-40-Me-C60-1-ACPs

Formed in:
- a cis-delta21-39-hydroxy-40-methyl-C59:1-[acp] <=> a trans-delta20-39-hydroxy-40-methyl-C60:1-[acp] (rxn26637, EC 2.1.1.-)
- S-Adenosyl-L-methionine + a cis-delta21-39-hydroxy-40-methyl-C59:1-[acp] <=> S-Adenosyl-homocysteine + H+ + a trans-delta20-39-hydroxy-40-methyl-C60:1-[acp] (rxn45540)
Consumed in:
- a trans-delta20-39-hydroxy-40-methyl-C60:1-[acp] <=> 2 H+ + a trans-keto-C61-meroacyl-[acp] (rxn26638, EC 2.1.1.-)
- Acceptor + a trans-delta20-39-hydroxy-40-methyl-C60:1-[acp] <=> Donor-H2 + a trans-delta20-39-oxo-40-methyl-C60:1-[acp] (rxn43903)